MNXR194855: reaction in the MetaNetX namespace

Reaction: adenosine 3',5'-bisphosphate + salicylsulfuric acid = 3'-phosphoadenylyl sulfate + H(+) + salicylate
Mass and charge balanced.
Compounds:
- adenosine 3',5'-bisphosphate (MNXM1103458; chebi:58343), C10H11N5O10P2, charge -4, SMILES NC1=NC=NC2=C1N=CN2[C@@H]1O[C@H](COP(=O)([O-])[O-])[C@@H](OP(=O)([O-])[O-])[C@H]1O
- salicylsulfuric acid (MNXM681295; chebi:134899), C7H6O6S, charge 0, SMILES O=C(O)C1=C(OS(=O)(=O)O)C=CC=C1
- 3'-phosphoadenylyl sulfate (MNXM1104555; chebi:58339), C10H11N5O13P2S, charge -4, SMILES NC1=NC=NC2=C1N=CN2[C@@H]1O[C@H](COP(=O)([O-])OS(=O)(=O)[O-])[C@@H](OP(=O)([O-])[O-])[C@H]1O
- H(+) (MNXM1; mnx:PROTON), H, charge 1, SMILES [H+]
- salicylate (MNXM730078; chebi:30762), C7H5O3, charge -1, SMILES O=C([O-])C1=C(O)C=CC=C1
EC numbers: 2.8.2

The same reaction in each source database:
- SABIO-RK 15410: 3'-Phosphoadenylyl sulfate + Salicylate = Adenosine 3',5'-bisphosphate + Salicylsulfuric acid
